Curated chemical-gene interactions, Comparative Toxicogenomics Database
Organism: Cricetulus griseus

Effects on cell and tissue processes:
- the compound results in decreased cell population proliferation, in CHO Cells (PMID 26327680)

Compound: 2,6-dichlorobenzoquinone (MeSH C071926)
